Caption: Synthesis of glycerophospholipids and TAG. The initial stages of the synthesis of all described glycerophospholipids and TAG involve attaching two acyl groups to glycerol-3-phosphate. The addition of the first acyl group is catalyzed by GPAT and the second one by AGPAT, leading to the formation of phosphatidic acid. Subsequently, the lipid synthesis pathway diverges into three routes. In the first route, phosphatidic acid is transformed into DAG by lipins. DAG then undergoes further reactions to become PE, PC, PS, or TAG. Phosphatidic acid can also be converted into CDP-DAG. CDP-DAG is transformed into PI or CL and PG
Paper: Phospholipid Acyltransferases: Characterization and Involvement of the Enzymes in Metabolic and Cancer Diseases. Jan Korbecki, et al. Cancers (Basel). 2024 Jun;16(11). PMC11171337, F1
Pathway figure: Synthesis of glycerophospholipids and TAG
